Operon: hemE to hemY operon
Species: Bacillus subtilis 168
Database: SubtiWiki

Genes in order:
1. hemE (BSU_10120): uroporphyrinogen decarboxylase (uroporphyrinogen III)
2. hemH (BSU_10130): coproporphyrin ferrochelatase
3. hemY (BSU_10140): coproporphyrinogen oxidase
